Curated chemical-gene interactions, Comparative Toxicogenomics Database
Organism: Gallus gallus

The compound results in increased expression of mRNA:
- DIO2, TTR (PMID 21212296)
- ACOX1 (PMID 19617454)

Compound: perfluoro-n-heptanoic acid (MeSH C101815)
